Caption: A proposed model of theanine-mediated tolerance to salt stress in tea plants. Salt stress increases glutamate accumulation and the expression of theanine biosynthetic genes to promote theanine biosynthesis. Theanine enhances plant high-salinity tolerance through a CAT-dependent ROS scavenging pathway.
Paper: Theanine Improves Salt Stress Tolerance via Modulating Redox Homeostasis in Tea Plants (Camellia sinensis L.). Ziping Chen, et al. Front Plant Sci. 2021;12:770398. PMC8554060, F8
Pathway figure: Theanine Improves Salt Stress Tolerance via Modulating Redox Homeostasis in Tea Plants (Camellia sinensis L.)
